Synthesis of various prostaglandins and leukotrienes and their relation to itch
From neuroimmune circuits to targeted therapy of chronic pruritus. Torben Ramcke, et al. Pharmacol Rev. 2026 Mar;78(2). PMC13084607, F8

Synthesis of various prostaglandins and leukotrienes and their relation to itch. The synthesis of prostaglandins and leukotrienes relies on the release of arachidonic acid (AA, yellow) from membrane lipoproteins. The enzyme phospholipase A2 controls this release. Further processing of AA by the enzyme cyclooxygenase determines the prostaglandin pathway (blue), whereas the enzyme lipoxygenase initiates the leukotriene (green) fate. Specific enzymes (italics) are responsible for generating the different prostaglandin and leukotriene molecules. Some AA derivatives were reported to induce itch or were even characterized as bona fide pruritogens, highlighted in red. This figure was created with permission in BioRender. R. T. (2025) https://biorender.com/g4nc6gy

Possible Homo sapiens genes, matched automatically to the figure's text: ITCH, MICE, LTA
